AMY2A (Homo sapiens): relations recorded in HumanCyc
These relations were computed from reaction records, so a cited paper may support only one of the underlying steps.

AMY2A catalyses a step that precedes the step catalysed by GANC.
AMY2A controls consumption of starch.
AMY2A controls production of alpha-D-Glcp-(1->4)-alpha-D-Glcp-(1->4)-alpha-D-Glcp-(1->4)-alpha-D-Glcp-(1->4)-alpha-D-Glcp-(1->4)-D-Glcp; glucose; maltose [PMID 2452973, 8368500, 10769135, 15299664].